# 3-O-alpha-D-galactosyl-1D-myo-inositol galactohydrolase
KEGG reaction R01194
Also called: 1-alpha-D-galactosyl-myo-inositol galactohydrolase

[Equation]
alpha-D-Galactosyl-(1->3)-1D-myo-inositol + H2O <=> myo-Inositol + D-Galactose

[Compounds]
- H2O (C00001, H2O)
- D-Galactose (C00124, C6H12O6)
- myo-Inositol (C00137, C6H12O6)
- alpha-D-Galactosyl-(1->3)-1D-myo-inositol (C01235, C12H22O11)

[Substrate-product pairs]
- D-Galactose / alpha-D-Galactosyl-(1->3)-1D-myo-inositol (RC00049)
- myo-Inositol / alpha-D-Galactosyl-(1->3)-1D-myo-inositol (RC00049)

[Pathways]
- Galactose metabolism (map00052)

[Enzymes]
- alpha-galactosidase (EC 3.2.1.22)

[Orthologs]
- alpha-galactosidase (GLA, K01189): human GLA
- alpha-galactosidase (melA, K07406): E. coli melA
- alpha-galactosidase (galA, rafA, K07407): Arabidopsis AT3G56310, AGAL2, AGAL1

[Comment]
- Same as: R06093
